Level of organisation: Molecular
Cell type: neuron
Component: process ionotropic glutamate receptor activity (GO:0004970), object ionotropic glutamate receptor complex (GO:0008328), action increased
Downstream events: Overactivation, NMDARs; Loss of drebrin
Taxa (evidence): Drosophila melanogaster (high), Rattus norvegicus (high), Primates sp. BOLD:AAA0001 (high), human (high), mice (high)

Name: Binding of agonist, Ionotropic glutamate receptors
Key event 875, AOP-Wiki

Part of:
- Binding of agonists to ionotropic glutamate receptors in adult brain causes excitotoxicity that mediates neuronal cell death, contributing to learning and memory impairment. (AOP 48, as molecular initiating event)
- Binding of chemicals to ionotropic glutamate receptors leads to impairment of learning and memory via loss of drebrin from dendritic spines of neurons (AOP 475, as molecular initiating event)

How it works:
The MIE of this AOP can be triggered by direct binding of an agonist to NMDARs or indirectly through initial activation of KA/AMPARs. Indeed, binding of agonist to KA/AMPARs results in ion influx (Na+ and a small efflux of K+) and glutamate release from excitatory synaptic vesicles causing depolarization of the postsynaptic neuron (Dingledine et al. 1999). Upon this depolarization the Mg2+ block is removed from the pore of NMDARs, allowing sodium, potassium, and importantly, calcium ions to enter into a cell. At positive potentials NMDARs then show maximal permeability (i.e., large outward currents can be observed under these circumstances). Due to the time needed for the Mg2+ removal, NMDARs activate more slowly, having a peak conductance long after the KA/AMPAR peak conductance takes place. It is important to note that NMDARs conduct currents only when Mg2+ block is relieved, glutamate is bound, and the postsynaptic neuron is depolarized. For this reason the NMDA receptors act as “coincidence detectors” and play a fundamental role in the establishment of Hebbian synaptic plasticity which is considered the physiological correlate of associative learning (Daoudal and Debanne, 2003; Glanzman, 2005). Post-synaptic membrane depolarization happens almost always through activation of KA/AMPARs (Luscher and Malenka, 2012). Therefore, a MIE of this AOP is defined as binding of an agonist to these three types of ionotropic receptors (KA/AMPA and NMDA) that can result in a prolonged overactivation of NMDARs through (a) direct binding of an agonist or (b) indirect, mediated through initial KA/AMPARs activation. The excitotoxic neuronal cell death, triggered by sustained NMDARs overactivation in the hippocampus and/or cortex leads to the impaired learning and memory, defined as the adverse outcome (AO) of this AOP.
Biological state:
L-glutamate (Glu) is a neurotransmitter with important role in the regulation of brain development and maturation processes. Two major classes of Glu receptors, ionotropic and metabotropic, have been identified. Due to its physiological and pharmacological properties, Glu activates three classes of ionotropic receptors named: α-amino-3-hydroxy-5-methyl-4-isoazolepropionic acid (AMPA receptors), 2-carboxy-3-carboxymethyl-4-isopropenylpyrrolidine (kainate receptors) and N-methyl-D-aspartate (NMDA receptors, NMDARs), which transduce the postsynaptic signal. Ionotropic glutamate receptors are integral membrane proteins formed by four large subunits that compose a central ion channel pore. In case of NMDA receptors, two NR1 subunits are combined with either two NR2 (NR2A, NR2B, NR2C, NR2D) subunits and less commonly are assembled together with a combination of NR2 and NR3 (A, B) subunits (reviewed in Traynelis et al., 2010). To be activated NMDA receptors require simultaneous binding of both glutamate to NR2 subunits and of glycine to either NR1 or NR3 subunits that provide the specific binding sites named extracellular ligand-binding domains (LBDs). Apart from LBDs, NMDA receptor subunits contain three more domains that are considered semiautonomous: 1) the extracellular amino-terminal domain that plays important role in assembly and trafficking of these receptors; 2) the transmembrane domain that is linked with LBD and contributes to the formation of the core of the ion channel and 3) the intracellular carboxyl-terminal domain that influences membrane targeting, stabilization, degradation and post-translation modifications.
Biological compartments:
The genes of the NMDAR subunits are expressed in various tissues and are not only restricted to the nervous system. The level of expression of these receptors in neuronal and non-neuronal cells depends on: transcription, chromatin remodelling, mRNA levels, translation, stabilization of the protein, receptor assembly and trafficking, energy metabolism and numerous environmental stimuli (reviewed in Traynelis et al., 2010).
In hippocampus region of the brain, NR2A and NR2B are the most abundant NR2 family subunits. NR2A-containing NMDARs are mostly expressed synaptically, while NR2B-containing NMDARs are found both synaptically and extrasynaptically (Tovar and Westbrook, 1999).
General role in biology:
NMDA receptors, when compared to the other Glu receptors, are characterized by higher affinity for Glu, slower activation and desensitisation kinetics, higher permeability for calcium (Ca2+) and susceptibility to potential-dependent blockage by magnesium ions (Mg2+). NMDA receptors are involved in fast excitatory synaptic transmission and neuronal plasticity in the central nervous system (CNS). Functions of NMDA receptors:
1. They are involved in cell signalling events converting environmental stimuli to genetic changes by regulating gene transcription and epigenetic modifications in neuronal cells (Cohen and Greenberg, 2008).
2. In NMDA receptors, the ion channel is blocked by extracellular Mg2+ and Zn2+ ions, allowing the flow of Na+ and Ca2+ ions into the cell and K+ out of the cell which is voltage-dependent. Ca2+ flux through the NMDA receptor is considered to play a critical role in pre- and post-synaptic plasticity, a cellular mechanism important for learning and memory (Barria and Malinow, 2002).
3. The NMDA receptors have been shown to play an essential role in the strengthening of synapses and neuronal differentiation, through long-term potentiation (LTP), and the weakening of synapses, through long-term depression (LTD). All these processes are implicated in the memory and learning function (Barria and Malinow, 2002).

How it is measured or detected:
Methods that have been previously reviewed and approved by a recognized authority should be included in the Overview section above.
All other methods, including those well established in the published literature, should be described here.
Consider the following criteria when describing each method:
1. Is the assay fit for purpose?
2. Is the assay directly or indirectly (i.e. a surrogate) related to a key event relevant to the final
adverse effect in question?
3. Is the assay repeatable?
4. Is the assay reproducible?
1. Ex vivo: The most common assay used is the NMDA receptor (MK801 site) radioligand competition binding assay (Reynolds and Palmer, 1991; Subramaniam and McGonigle, 1991; http://pdsp.med.unc.edu/UNC-CH%20Protocol%20Book.pdf; http://www.currentprotocols.com/WileyCDA/CPUnit/refId-ph0120.html). This assay
is based on the use of the most potent and specific antagonist of this receptor, MK801 that is used to detect and differentiate agonists and antagonists (competitive and non-competitive) that bind to this specific site of the receptor. Also radioligand competition binding assay can be performed using D, L-(E)-2-amino-4-[3H]-propyl-5-phosphono-3-pentenoic acid ([3H]-CGP 39653), a high affinity selective antagonist at the glutamate site of NMDA receptor, which is a quantitative autoradiography technique (Mugnaini et al., 1996). D-AP5, a selective N-methyl-D-aspartate (NMDA) receptor antagonist that competitively inhibits the glutamate binding site of NMDA receptors, can be studied by evoked electrical activity measurements. AP5 has been widely used to study the activity of NMDA receptors particularly with regard to researching synaptic plasticity, learning, and memory (Evans et al.,1982; Morris, 1989). The saturation binding of radioligands are used to measure the affinity (Kd) and density (Bmax) of kainate and AMPA receptors in striatum, cortex and hippocampus (Kürschner et al., 1998).
2. In silico: The prediction of NMDA receptor targeting is achievable by combining database mining, molecular docking, structure-based pharmacophore searching, and chemical similarity searching methods together (Neville and Lytton, 1999; Mazumder Borah, 2014)

Taxonomic applicability:
The major determinants for ligand e.g. for both co-agonist glycine binding and L-glutamate binding are well conserved between species from lower organism to mammals (reviewed in Xia and Chiang, 2009). PCR analysis, cloning and subsequent sequencing of the seal lion NMDA receptors showed 80% homology to those from rats, but more than 95% homologus to those from dogs (Gill et al., 2010).

References:
(for Abstract and MIE)
Barenberg P, Strahlendorf H, Strahlendorf., Hypoxia induces an excitotoxic-type of dark cell degeneration in cerebellar Purkinje neurons. J. Neurosci Res. 2001, 40(3): 245-54.
Barria A, Malinow R. (2002) Subunit-specific NMDA receptor trafficking to synapses. Neuron 35: 345-353.
Cohen S, Greenberg ME. (2008) Communication between the synapse and the nucleus in neuronal development, plasticity, and disease. Ann Rev Cell Dev Biol 24: 183-209.
Berman F.W. and T. F. Murray, “Domoic acid neurotoxicity in cultured cerebellar granule neurons is mediated predominantly by NMDA receptors that are activated as a consequence of excitatory amino acid release,” Journal of Neurochemistry, 1997, 69: 693–703.
Berman W.F., K. T. LePage, and T. F. Murray, Domoic acid neurotoxicity in cultured cerebellar granule neurons is controlled preferentially by the NMDA receptor Ca2+ influx pathway,” Brain Research, 2002, 924: 20–29.
Cohen S, Greenberg ME. (2008) Communication between the synapse and the nucleus in neuronal development, plasticity, and disease. Ann Rev Cell Dev Biol 24: 183-209.
Daoudal G, Debanne D, Long-term plasticity of intrinsic excitability: learning rules and mechanisms. Learn Mem., 2003, 10(6):456-65.
Dingledine R, Borges K, Bowie D, Traynelis SF., The glutamate receptor ion channels. Pharmacol Rev., 1999, 51: 7–61.
Evans, R.H., Francis, A.A., Jones, A.W., et al., The Effects of a Series of ω-Phosphonic α-Carboxylic Amino Acids on Electrically Evoked and Excitant Amino Acid-Induced Responses in Isolated Spinal Cord Preparations. Br J Pharmac., 1982, 75: 65-75.
Gill S, Goldstein T, Situ D, Zabka TS, Gulland FM, Mueller RW., Cloning and characterization of glutamate receptors in Californian sea lions (Zalophus californianus). Mar Drugs, 2010, 8: 1637-1649.
Glanzman DL., Associative learning: Hebbian flies. Curr Biol., 2005, 7: 15(11):R416-9.
Kürschner VC, Petruzzi RL, Golden GT, Berrettini WH, Ferraro TN., Kainate and AMPA receptor binding in seizure-prone and seizure-resistant inbred mouse strains. Brain Res. 1998, 5: 780-788.
Lantz SR, Mack CM, Wallace K, Key EF, Shafer TJ, Casida JE., Glufosinate binds N-methyl-D-aspartate receptors and increases neuronal network activity in vitro. Neurotoxicology, 2014, 45: 38-47.
Lefebvre KA, Robertson A., Domoic acid and human exposure risks: a review.Toxicon. 2010, 56: 218-30.
Luscher C. and Robert C. Malenka., NMDA Receptor-Dependent Long-Term Potentiation and Long-Term Depression (LTP/LTD). Cold Spring Harb Perspect Biol 2012, 4: a005710.
Matsumura N, Takeuchi C., Hishikawa K, Fujii T, Nakaki T., Glufosinate ammonium induces convulsion through N-methyl-D-aspartate receptors in mice. Neurosci Lett. 2001, 304: 123-5.
Mazumder MK, Borah A. Piroxicam inhibits NMDA receptor-mediated excitotoxicity through allosteric inhibition of the GluN2B subunit: an in silico study elucidating a novel mechanism of action of the drug. Med Hypotheses. 2014, 83(6): 740-6.
Mehta A, Prabhakar M, Kumar P, Deshmukh R, Sharma PL. Excitotoxicity: bridge to various triggers in neurodegenerative disorders. Eur J Pharmacol. 2013, 698: 6-18.
Morris, RJ. Synaptic Plasticity and Learning: Selective Impairment of Learning in Rats and Blockade of Long-Term Potentiation in vivo by the N-Methyl-D-Aspartate Receptor Antagonist AP5. J Neurosci., 1989, 9: 3040-3057.
Mugnaini M, van Amsterdam FT, Ratti E, Trist DG, Bowery NG. Regionally different N-methyl-D-aspartate receptors distinguished by ligand binding and quantitative autoradiography of [3H]-CGP 39653 in rat brain.British Journal of Pharmacology, 1996, 119: 819–828.
Neville KR, Lytton WW. Potentiation of Ca2+ influx through NMDA channels by action potentials: a computer model. Neuroreport., 1999, 10(17): 3711-6.
Pulido OM., Domoic acid toxicologic pathology: a review. Mar Drugs., 2008, 6: 180-219.
Reynolds IJ, Palmer AM. Regional variations in [3H]MK801 binding to rat brain N-methyl-D-aspartate receptors. J Neurochem. 1991, 56(5):1731-40.
Subramaniam S, McGonigle P. Quantitative autoradiographic characterization of the binding of (+)-5-methyl-10,11-dihydro-5H-dibenzo[a,d]cyclohepten-5, 10-imine ([3H]MK-801) in rat brain: regional effects of polyamines. J Pharmacol Exp Ther. 1991, 256(2): 811-9.
Schrattenholz A, Soskic V., NMDA receptors are not alone: dynamic regulation of NMDA receptor structure and function by neuregulins and transient cholesterol-rich membrane domains leads to disease-specific nuances of glutamate-signalling.Curr Top Med Chem., 2006, 6(7):663-86.
Tovar KR, Westbrook GL. (1999) The incorporation of NMDA receptors with a distinct subunit composition at nascent hippocampal synapses in vitro. J Neurosci. 19: 4180–4188.
Traynelis S, Wollmuth LP, McBain CJ, Menniti FS, Vance KM, Ogden KK, Hansen KB, Yuan H, Myers SJ, Dingledine R. Glutamate receptor ion channels: structure, regulation, and function. Pharmacol Rev., 2010, 62: 405-496.
Watanabe KH, Andersen ME, Basu N, Carvan MJ 3rd, Crofton KM, King KA, Suñol C, Tiffany-Castiglioni E, Schultz IR. Defining and modeling known adverse outcome pathways: Domoic acid and neuronal signaling as a case study. Environ Toxicol Chem., 2011, 30: 9-21.
Xia S, Chiang AS. NMDA Receptors in Drosophila. In: Van Dongen AM, editor. Biology of the NMDA Receptor. Boca Raton (FL): CRC Press; 2009. Chapter 10. Available from: http://www.ncbi.nlm.nih.gov/books/NBK5286/
Retrieved from https://aopkb.org/aopwiki/index.php/?oldid=27027